Kuijie Granule in suppressing ulcerative colitis
Effect of Kuijie Granule on the Expression of TGF-β/Smads Signaling Pathway in Patients with Ulcerative Colitis. Xinjie Xu, et al. Evid Based Complement Alternat Med. 2016;2016:2601830. PMC4785256, F5

Mechanisms of Kuijie Granule in suppressing ulcerative colitis. Kuijie Granule can improve the clinical symptoms (diarrhea, mucous bloody stool, abdominal pain, abdominal distention, and tenesmus) in UC patients by regulating TGF-β/Smads signal transduction pathway. Kuijie Granule decreased the expression of TGF-β1, increased the expression of TGF-βRII, Smad4, and Smad7, and has no effect on Smad2 and Smad6 expression; then, the decreasing of the phosphorylation of anti-inflammation signal proteins and the blocking of the expression of inflammation signal proteins finally reduced inflammation reaction to improve or cure UC. Interactions leading to activation of molecular targets are indicated by arrows; those that are inhibited are indicated by a bar.

Text mining of the figure suggests these Homo sapiens genes: SMAD1, SMAD4, SMAD5, SMAD6, SMAD7, SMAD9, SMAD2, SMAD3, TGFB1, TGFB2, TGFB3, TGFBR2
